MNXR118658: reaction in the MetaNetX namespace

Reaction: 2 Fe(3+) (MNXM1370984) + a [cysteine desulfurase]-(S-sulfanyl)2-[disordered-form scaffold protein] complex (MNXM147927) = a [cysteine desulfurase]-[scaffold protein-(2Fe-2S)] complex (MNXM147928)
Not balanced or not checked.

The same reaction in each source database:
- MetaCyc RXN-14387: a [cysteine desulfurase]-(S-sulfanyl)2-[disordered-form scaffold protein] complex + 2 Fe3+ => a [cysteine desulfurase]-[scaffold protein-(2Fe-2S)] complex
